Caption: The biosynthesis pathway of salicylic acid [158]. AAO, aldehyde oxidase; BA2H, benzoic acid 2-hydroxylase; CM, chorismate mutase; ICS, isochorismate synthase; IPL, isochorismate pyruvate lyase; PAL, phenylalanine ammonia-lyase
Paper: Recent Advances in Postharvest Application of Exogenous Phytohormones for Quality Preservation of Fruits and Vegetables. Sbulelo Mwelase, et al. Plants (Basel). 2024 Nov;13(22). PMC11598769, F7
Pathway figure: Biosynthesis pathway of salicylic acid [158]
